F11R (F11 receptor)
Signalling relations curated in SPIKE. Organism: Homo sapiens.

Interacts with: PARD3 [PMID 17057644]; SGTA (IP) [PMID 16189514]; PRKCZ [PMID 17057644]; CASK [PMID 11120739]